Ortholog: ribonuclease HIII
KEGG ortholog K03471
Symbol: rnhC
EC: 3.1.26.4

Pathways
- DNA replication (map03030)

Functional classification
- KEGG Orthology (KO) > Brite Hierarchies > Protein families: genetic information processing > DNA replication proteins
- Enzymes > 3. Hydrolases > 3.1  Acting on ester bonds > 3.1.26  Endoribonucleases producing 5'-phosphomonoesters > 3.1.26.4  ribonuclease H
- DNA replication proteins > Prokaryotic type > DNA Replication Elongation Factors > Elongation factors (bacterial) > RNase H

Genes in model organisms
- Bacillus subtilis subsp. subtilis 168: rnhC

Cross-references
- COG: COG1039
- GO: 0004523

References
- Ohtani N et al. Identification of the genes encoding Mn2+-dependent RNase HII and Mg2+-dependent RNase HIII from Bacillus subtilis: classification of RNases H into three families. Biochemistry 38:605-18 (1999) PMID:9888800
